Pathway figure: The PI3K pathway in human disease
Paper: The PI3K pathway in human disease. David A. Fruman, et al. Cell. ;170(4):605-635. PMC5726441, F3
Possible Homo sapiens genes, matched automatically to the figure's text: PIK3CG, PIK3CB, PIK3CA, PIK3R5, PIK3R4, PIK3R3, PIK3CD, PIK3R6

Caption: In the normal state blood glucose levels are maintained in homeostasis through the actions of insulin, which stimulates glucose uptake and glycogen storage thereby keeping the system balanced. Changes in blood glucose levels (such as increases upon eating) stimulate commensurate changes in insulin release which drive either increased glucose uptake (when insulin levels are high) or gluconeogenesis (when insulin levels are low). When PI3K inhibitors are used they perturb insulin signaling in cells, thereby pushing the systemic balance to favor glucose release. This causes blood glucose levels to acutely increase, which in turn signals to the pancreas to release a bolus of insulin. As indicated by the cartoon these high insulin levels have the potential to reactivate insulin signaling both in metabolic tissues, which is critical in order for the system to come back to homeostasis, as well as in tumors, where insulin has the potential to reactivate PI3K signaling thereby undercutting the efficacy of the PI3K inhibitors.
